MNXR185366: reaction in the MetaNetX namespace

Reaction: MLPS (MNXM1106986) + di-trans,octa-cis-undecaprenyl diphosphate (MNXM1364683) = core oligosaccharide-lipid A (E. coli K-12 core type) (no GlcNAc) (MNXM1372374) + 4,6-pyruvyl-alpha-D-galactosyl-(1->4)-beta-D-glucoronosyl-(1->3)-2-O-acetyl-alpha-D-galactosyl-(1->3)-alpha-L-fucosyl-(1->4)-2,3-di-O-acetyl-alpha-L-fucosyl-(1->3)-beta-D-glucosyl-diphosphoundecaprenol (MNXM819943)
Not balanced or not checked.
Compounds:
- MLPS (MNXM1106986; seedM:cpd25978), C205H344N2O122P4, charge -12, SMILES CCCCCCCCCCCCCC(=O)O[C@H](CCCCCCCCCCC)CC(=O)O[C@@H]1[C@@H](NC(=O)C[C@@H](CCCCCCCCCCC)OC(=O)CCCCCCCCCCC)[C@H](OC[C@H]2O[C@H](OP(=O)([O-])[O-])[C@H](NC(=O)C[C@H](O)CCCCCCCCCCC)[C@@H](OC(=O)C[C@H](O)CCCCCCCCCCC)[C@@H]2O)O[C@H](CO[C@]2(C(=O)[O-])C[C@@H](O[C@]3(C(=O)[O-])C[C@@H](O)[C@@H](O)[C@@H]([C@H](O)CO)O3)[C@@H](O[C@H]3O[C@H]([C@@H](O)CO)[C@@H](OP(=O)([O-])[O-])[C@H](O[C@@H]4O[C@H]([C@H](O)CO[C@H]5O[C@H]([C@@H](O)CO)[C@@H](O)[C@H](O)[C@@H]5O)[C@@H](OP(=O)([O-])[O-])[C@H](O[C@H]5O[C@H](CO[C@H]6O[C@H](CO)[C@H](O)[C@H](O)[C@H]6O)[C@@H](O)[C@H](O[C@H]6O[C@H](CO)[C@@H](O)[C@H](O)[C@H]6O[C@H]6O[C@H](CO[C@H]7O[C@H]([C@@H](O)CO[C@@H]8O[C@H](CO)[C@@H](O)[C@H](O[C@@H]9O[C@@H](C)[C@@H](O[C@@H]%10O[C@@H](C)[C@@H](O)[C@@H](O[C@H]%11O[C@H](CO)[C@H](O)[C@H](O[C@@H]%12O[C@H](C(=O)[O-])[C@@H](O[C@H]%13O[C@@H]%14CO[C@@](C)(C(=O)[O-])O[C@@H]%14[C@H](O)[C@H]%13O)[C@H](O)[C@H]%12O)[C@H]%11OC(C)=O)[C@@H]%10O)[C@@H](OC(C)=O)[C@@H]9O)[C@H]8O)[C@@H](O)[C@H](O)[C@@H]7O)[C@@H](O)[C@H](O)[C@H]6O)[C@H]5O)[C@@H]4O)[C@@H]3O)[C@@H]([C@H](O)CO)O2)[C@H]1OP(=O)([O-])[O-]
- di-trans,octa-cis-undecaprenyl diphosphate (MNXM1364683; chebi:58405), C55H89O7P2, charge -3, SMILES CC(C)=CCC/C(C)=C/CC/C(C)=C/CC/C(C)=C\CC/C(C)=C\CC/C(C)=C\CC/C(C)=C\CC/C(C)=C\CC/C(C)=C\CC/C(C)=C\CC/C(C)=C\COP(=O)([O-])OP(=O)([O-])[O-]
- core oligosaccharide-lipid A (E. coli K-12 core type) (no GlcNAc) (MNXM1372374; seedM:cpd35738), C162H282N2O89P4, charge -10, SMILES CCCCCCCCCCCCCC(=O)O[C@H](CCCCCCCCCCC)CC(=O)O[C@@H]1[C@@H](NC(=O)C[C@@H](CCCCCCCCCCC)OC(=O)CCCCCCCCCCC)[C@H](OC[C@H]2O[C@H](OP(=O)([O-])[O-])[C@H](NC(=O)C[C@H](O)CCCCCCCCCCC)[C@@H](OC(=O)C[C@H](O)CCCCCCCCCCC)[C@@H]2O)O[C@H](CO[C@]2(C(=O)[O-])C[C@@H](O[C@]3(C(=O)[O-])C[C@@H](O)[C@@H](O)[C@@H]([C@H](O)CO)O3)[C@@H](O[C@H]3O[C@H]([C@@H](O)CO)[C@@H](OP(=O)([O-])[O-])[C@H](O[C@@H]4O[C@H]([C@H](O)CO[C@H]5O[C@H]([C@@H](O)CO)[C@@H](O)[C@H](O)[C@@H]5O)[C@@H](OP(=O)([O-])[O-])[C@H](O[C@H]5O[C@H](CO[C@H]6O[C@H](CO)[C@H](O)[C@H](O)[C@H]6O)[C@@H](O)[C@H](O[C@H]6O[C@H](CO)[C@@H](O)[C@H](O)[C@H]6O[C@H]6O[C@H](CO[C@H]7O[C@H]([C@@H](O)CO)[C@@H](O)[C@H](O)[C@@H]7O)[C@@H](O)[C@H](O)[C@H]6O)[C@H]5O)[C@@H]4O)[C@@H]3O)[C@@H]([C@H](O)CO)O2)[C@H]1OP(=O)([O-])[O-]
- 4,6-pyruvyl-alpha-D-galactosyl-(1->4)-beta-D-glucoronosyl-(1->3)-2-O-acetyl-alpha-D-galactosyl-(1->3)-alpha-L-fucosyl-(1->4)-2,3-di-O-acetyl-alpha-L-fucosyl-(1->3)-beta-D-glucosyl-diphosphoundecaprenol (MNXM819943; seedM:cpd34593), C100H154O41P2, charge -4, SMILES C/C=C(/C)CC/C=C(/C)CC/C=C(/C)CC/C=C(/C)CC/C=C(/C)CC/C=C(/C)CC/C=C(/C)CC/C=C(/C)CC/C=C(\C)CC/C=C(\C)CC/C=C(\C)COP(=O)([O-])OP(=O)([O-])O[C@H]1O[C@@H](CO)[C@H](O)[C@@H](O[C@H]2O[C@H](C)[C@H](O[C@H]3O[C@H](C)[C@H](O)[C@H](O[C@@H]4O[C@@H](CO)[C@@H](O)[C@@H](O[C@H]5O[C@@H](C(=O)[O-])[C@H](O[C@H]6O[C@@H]7CO[C@@](C)(C(=O)[O-])O[C@@H]7[C@H](O)[C@H]6O)[C@@H](O)[C@@H]5O)[C@@H]4OC(C)=O)[C@H]3O)[C@H](OC(C)=O)[C@H]2OC(C)=O)[C@@H]1O

The same reaction in each source database:
- ModelSEED rxn43786: 4,6-pyruvyl-alpha-D-galactosyl-(1->4)-beta-D-glucoronosyl-(1->3)-2-O-acetyl-alpha-D-galactosyl-(1->3)-alpha-L-fucosyl-(1->4)-2,3-di-O-acetyl-alpha-L-fucosyl-(1->3)-beta-D-glucosyl-diphosphoundecaprenol + core oligosaccharide-lipid A (E. coli K-12 core type) (no GlcNAc) = Bactoprenyl diphosphate + MLPS
